N-terminal-L-Serine (cpd36189) in ModelSEED biochemistry

formula C3H7NO2R, charge 1; SMILES *C(=O)[C@@H]([NH3+])CO

Synonyms: a [protein] N-terminal L-serine; an N-terminal L-seryl-[protein]

MetaCyc N-terminal-L-Serine

Formed in:
- H2O + L-methionyl-L-seryl-Protein <=> L-Methionine + N-terminal-L-Serine (rxn45376)
Consumed in:
- Acetyl-CoA + N-terminal-L-Serine <=> CoA + H+ + N-terminal-N-Ac-L-Serine (rxn40516, EC 2.3.1.255)